Voltage-gated potassium channel complex variant 1
Organism: Homo sapiens
Complex Portal accession: CPX-3072
Also called: hERG complex; Kv11.1 complex; Ether-a-go-go-related gene potassium channel 1 complex
Assembly: Heterooctamer

Mediates the repolarizing IKr current in the cardiac action potential, conducting potassium (K+) ions out of the muscle cells of the cardiac myocyte. This current is critical in correctly timing the return to the resting state (repolarization) of the cell membrane during the cardiac action potential. In the nervous system, the complex is mainly involved in regulating spike-frequency adaptation and controlling resting potential, and abnormal expression is associated with the onset of schizophrenia. The complex also participates in cell proliferation and differentiation, regulating apoptosis, and is involved in regulating the secretory activity of pancreatic beta cells and chromaffin cells, as well as in regulating the contractility of smooth-muscle cells in the portal vein, the jejunum, and the epididymal duct, possibly by regulating the excitability of these cells.

Gene Ontology: delayed rectifier potassium channel activity (GO:0005251); inward rectifier potassium channel activity (GO:0005242); voltage-gated potassium channel complex (GO:0008076); potassium ion binding (GO:0030955); cellular potassium ion homeostasis (GO:0030007); regulation of potassium ion transmembrane transport (GO:1901379); regulation of ventricular cardiac muscle cell membrane repolarization (GO:0060307); regulation of membrane repolarization during action potential (GO:0098903); cardiac muscle cell action potential involved in contraction (GO:0086002); regulation of heart rate by cardiac conduction (GO:0086091); regulation of cardiac muscle cell action potential (GO:0098901); regulation of neuronal action potential (GO:0098908)

Components:
KCNE1 (Potassium voltage-gated channel subfamily E member 1, UniProt P15382), 4 copies
KCNH2 (Voltage-gated inwardly rectifying potassium channel KCNH2, UniProt Q12809), 4 copies

Ligands: potassium ion (K+) (CHEBI:29103 )
Disease: Familial long QT syndrome (LQTS) [MONDO:0019171]: a hereditary cardiac disease characterized by a prolongation of the QT interval at basal ECG and by a high risk of life-threatening arrhythmias. The two cardinal manifestations of LQTS are syncopal episodes, which may lead to cardiac arrest and sudden cardiac death, and electrocardiographic abnormalities, including prolongation of the QT interval and T wave abnormalities. All the LQTS genes identified so far encode cardiac ion channel subunits or proteins involved in modulating ionic currents. Mutations in these genes (KCNQ1, KCNH2, KCNE1, KCNE2, CACNA1c, CAV3, SCN5A, SCN4B) cause the disease by prolonging the duration of the action potential. The prognosis of the disease is usually good in patients that are correctly diagnosed and treated. However, there are a few severe exceptions for patients with LQTS variants.; Familiar short QT syndrome (SQTS) [MONDO:0000453]: a cardiologic entity that associates a short QT interval (QT and QTc 300 ms) on the surface electrocardiogram (ECG) with a high risk of syncope or sudden death due to malignant ventricular arrhythmia. This extremely rare syndrome affects mainly young adults or infants. The clinical spectrum is very wide ranging from asymptomatic carriers to syncope or sudden death. It is frequently associated with atrial fibrillation. Mutations in three different genes KCNQ1, KCNH2, and KCNJ2, all encoding cardiac ionic potassium channels have been identified in affected patients. Transmission is autosomal dominant. Expression studies have shown a gain of function and a shortening of the action potential duration, explaining the short QT interval.
Evidence: biological system reconstruction evidence based on inference from background scientific knowledge used in manual assertion (ECO:0005547)